N-Acetyl-O-demethylpuromycin-5'-phosphate <=> N-Acetyl-O-demethylpuromycin
KEGG reaction R05675

Equation:
N-Acetyl-O-demethylpuromycin-5'-phosphate <=> N-Acetyl-O-demethylpuromycin

Compounds:
  N-Acetyl-O-demethylpuromycin-5'-phosphate (C07030, C23H30N7O9P)
  N-Acetyl-O-demethylpuromycin (C07031, C23H29N7O6)

Substrate-product pairs:
  N-Acetyl-O-demethylpuromycin-5'-phosphate / N-Acetyl-O-demethylpuromycin (RC00017)

Pathways:
  Biosynthesis of various antibiotics (map00998)
  Metabolic pathways (map01100)
  Biosynthesis of secondary metabolites (map01110)

Modules:
  Puromycin biosynthesis, ATP => puromycin (M00889)

Orthologs:
  puromycin biosynthesis protein Pur3 (pur3, K12634)

Comment:
  Pur3
  Ref.1. The Journal of Biological chemistry; vol.271, No.3, Jan 19,
  pp.1579-1590, 1996
